Main phases of Hh signalling pathway
Is the Hedgehog Pathway Involved in the Pathophysiology of Schizophrenia? A Systematic Review of Current Evidence of Neural Molecular Correlates and Perspectives on Drug Development. Antonio Del Casale, et al. Curr Issues Mol Biol. 2024 Jun;46(6). PMC11202070, F1

Main phases of Hh signalling pathway. Legend. Bold T: inhibition; Dashed line: activation; Arrow: downstream pathway activation

Automatic matches of the figure's words to Homo sapiens gene names (unchecked): RBM6, GLI1, F9, TAS2R38, PTCH1, RET, CCDC6, SMO, SMOX, GANAB
